RUNX2: innate immunity interactions
Curated in InnateDB. Organism: Homo sapiens.

RUNX2 physically associates with KIR2DL4 promoter (physical association; KIR2DL4 DNA). electrophoretic mobility supershift assay, natural killer cell, acute lymphoblastic leukemia cell line, PMID 22467658
RUNX2 physically associates with KIR3DL1 promoter (physical association). electrophoretic mobility supershift assay, natural killer cell, acute lymphoblastic leukemia cell line, PMID 22467658